Glutamate Metabolism in Escherichia coli UMNK88
Subsystem of iUMNK88_1353, a genome-scale metabolic model of Escherichia coli UMNK88. It holds 6 reactions and 10 genes.

reaction | equation | compartment | EC | gene rule | PMID
GLUNpp: Glutaminase | L-Glutamine + H2O -> L-Glutamate + Ammonium | periplasm | 6.3.5.2, 4.3.3.6, 6.3.5.5, 1.4.7.1, 6.3.5.4, 3.5.1.2, 6.3.4.2, 1.4.1.13, 3.5.1.38 | UMNK88_3654 | -
GLUDC: Glutamate Decarboxylase | L-Glutamate + H+ -> 4-Aminobutanoate + CO2 | cytosol | 4.1.1.15 | UMNK88_1898 | -
GLUDy: Glutamate dehydrogenase (NADP) | L-Glutamate + H2O + NADP+ <-> 2-Oxoglutarate + H+ + NADPH + Ammonium | cytosol | 1.4.1.13, 1.4.1.3, 1.4.1.4 | UMNK88_2226 | -
GLUSy: Glutamate synthase (NADPH) | 2-Oxoglutarate + L-Glutamine + H+ + NADPH -> 2 L-Glutamate + NADP+ | cytosol | 1.4.1.13 | UMNK88_3974 and UMNK88_3975 | -
GLNS: Glutamine synthetase | ATP + L-Glutamate + Ammonium -> ADP + L-Glutamine + H+ + Phosphate | cytosol | 6.3.1.2 | glnA or UMNK88_1630 | -
GLUN: Glutaminase | L-Glutamine + H2O -> L-Glutamate + Ammonium | cytosol | 6.3.5.2, 4.3.3.6, 6.3.5.5, 1.4.7.1, 6.3.5.4, 3.5.1.2, 6.3.4.2, 1.4.1.13, 3.5.1.38 | pabB or UMNK88_538 or UMNK88_1944 | -

Genes: UMNK88_1898, UMNK88_2226, pabB, UMNK88_538, UMNK88_1944, glnA, UMNK88_1630, UMNK88_3654, UMNK88_3974, UMNK88_3975